perfluorooctane sulfonic acid (part 13 of 39)
Mus musculus, Comparative Toxicogenomics Database, MeSH C076994

- [perfluorooctane sulfonic acid co-treated with Pectins] results in decreased expression of FBXO34 mRNA (PMID 36331819)
- [perfluorooctane sulfonic acid co-treated with Cellulose] results in increased expression of FBXO36 mRNA (PMID 36331819)
- [perfluorooctane sulfonic acid co-treated with Inulin] results in increased expression of FBXO36 mRNA (PMID 36331819)
- [perfluorooctane sulfonic acid co-treated with Pectins] results in increased expression of FBXO36 mRNA (PMID 36331819)
- [perfluorooctane sulfonic acid co-treated with Cellulose] results in decreased expression of FBXO38 mRNA (PMID 36331819)
- [perfluorooctane sulfonic acid co-treated with Cellulose] results in increased expression of FBXO4 mRNA (PMID 36331819)
- [perfluorooctane sulfonic acid co-treated with Cellulose] results in increased expression of FBXO44 mRNA (PMID 36331819)
- [perfluorooctane sulfonic acid co-treated with Cellulose] results in increased expression of FBXO6 mRNA (PMID 36331819)
- [perfluorooctane sulfonic acid co-treated with Inulin] results in increased expression of FBXO6 mRNA (PMID 36331819)
- [perfluorooctane sulfonic acid co-treated with Pectins] results in increased expression of FBXO6 mRNA (PMID 36331819)
- [perfluorooctane sulfonic acid co-treated with Cellulose] results in decreased expression of FBXO9 mRNA (PMID 36331819)
- [perfluorooctane sulfonic acid co-treated with Cellulose] results in increased expression of FBXW9 mRNA (PMID 36331819)
- [perfluorooctane sulfonic acid co-treated with Inulin] results in increased expression of FBXW9 mRNA (PMID 36331819)
- [perfluorooctane sulfonic acid co-treated with Cellulose] results in increased expression of FCER1G mRNA (PMID 36331819)
- [perfluorooctane sulfonic acid co-treated with Cellulose] results in increased expression of FCF1 mRNA (PMID 36331819)
- [perfluorooctane sulfonic acid co-treated with Pectins] results in increased expression of FCF1 mRNA (PMID 36331819)
- [perfluorooctane sulfonic acid co-treated with Cellulose] results in increased expression of FCGR4 mRNA (PMID 36331819)
- [perfluorooctane sulfonic acid co-treated with Cellulose] results in decreased expression of FCGRT mRNA (PMID 36331819)
- [perfluorooctane sulfonic acid co-treated with Pectins] results in increased expression of FCHSD1 mRNA (PMID 36331819)
- [perfluorooctane sulfonic acid co-treated with Cellulose] results in decreased expression of FCHSD2 mRNA (PMID 36331819)
- [perfluorooctane sulfonic acid co-treated with Pectins] results in decreased expression of FCNA mRNA (PMID 36331819)
- [perfluorooctane sulfonic acid co-treated with Inulin] results in increased expression of FDPS mRNA (PMID 36331819)
- [perfluorooctane sulfonic acid co-treated with Cellulose] results in increased expression of FDX1 mRNA (PMID 36331819)
- [perfluorooctane sulfonic acid co-treated with Inulin] results in increased expression of FDX1 mRNA (PMID 36331819)
- [perfluorooctane sulfonic acid co-treated with Pectins] results in increased expression of FDX1 mRNA (PMID 36331819)
- [perfluorooctane sulfonic acid co-treated with Cellulose] results in increased expression of FDXR mRNA (PMID 36331819)
- [perfluorooctanoic acid co-treated with perfluorooctane sulfonic acid co-treated with perfluoro-n-nonanoic acid co-treated with perfluorohexanesulfonic acid co-treated with ammonium 2,3,3,3-tetrafluoro-2-(heptafluoropropoxy)-propanoate] results in decreased expression of FECH mRNA (PMID 36270329)
- [perfluorooctane sulfonic acid co-treated with Inulin] results in decreased expression of FENDRR mRNA (PMID 36331819)
- [perfluorooctane sulfonic acid co-treated with Pectins] results in decreased expression of FER1L5 mRNA (PMID 36331819)
- [perfluorooctane sulfonic acid co-treated with Cellulose] results in increased expression of FERMT1 mRNA (PMID 36331819)
- [perfluorooctane sulfonic acid co-treated with Pectins] results in increased expression of FERMT1 mRNA (PMID 36331819)
- [perfluorooctane sulfonic acid co-treated with Cellulose] results in decreased expression of FERMT2 mRNA (PMID 36331819)
- [perfluorooctane sulfonic acid co-treated with Inulin] results in decreased expression of FERMT2 mRNA (PMID 36331819)
- [perfluorooctane sulfonic acid co-treated with Pectins] results in decreased expression of FERMT2 mRNA (PMID 36331819)
- [perfluorooctane sulfonic acid co-treated with Pectins] results in increased expression of FES mRNA (PMID 36331819)
- [perfluorooctane sulfonic acid co-treated with Cellulose] results in increased expression of FEZ2 mRNA (PMID 36331819)
- [perfluorooctane sulfonic acid co-treated with Inulin] results in increased expression of FEZ2 mRNA (PMID 36331819)
- [perfluorooctane sulfonic acid co-treated with Pectins] results in increased expression of FEZ2 mRNA (PMID 36331819)
- [perfluorooctane sulfonic acid co-treated with Cellulose] results in decreased expression of FGA mRNA (PMID 36331819)
- [perfluorooctane sulfonic acid co-treated with Inulin] results in decreased expression of FGA mRNA (PMID 36331819)
- [perfluorooctane sulfonic acid co-treated with Pectins] results in decreased expression of FGA mRNA (PMID 36331819)
- [perfluorooctane sulfonic acid co-treated with Cellulose] results in decreased expression of FGB mRNA (PMID 36331819)
- [perfluorooctane sulfonic acid co-treated with Pectins] results in decreased expression of FGB mRNA (PMID 36331819)
- [perfluorooctane sulfonic acid co-treated with Cellulose] results in increased expression of FGD1 mRNA (PMID 36331819)
- [perfluorooctane sulfonic acid co-treated with Cellulose] results in decreased expression of FGD6 mRNA (PMID 36331819)
- [perfluorooctane sulfonic acid co-treated with Inulin] results in decreased expression of FGD6 mRNA (PMID 36331819)
- [perfluorooctane sulfonic acid co-treated with Pectins] results in decreased expression of FGD6 mRNA (PMID 36331819)
- [perfluorooctane sulfonic acid co-treated with Cellulose] results in decreased expression of FGF1 mRNA (PMID 36331819)
- [perfluorooctane sulfonic acid co-treated with Pectins] results in decreased expression of FGF1 mRNA (PMID 36331819)
- [perfluorooctane sulfonic acid co-treated with Cellulose] results in decreased expression of FGF21 mRNA (PMID 36331819)
- [perfluorooctane sulfonic acid co-treated with Inulin] results in decreased expression of FGF21 mRNA (PMID 36331819)
- [perfluorooctane sulfonic acid co-treated with Pectins] results in decreased expression of FGF21 mRNA (PMID 36331819)
- [perfluorooctane sulfonic acid co-treated with Pectins] results in increased expression of FGF9 mRNA (PMID 36331819)
- [perfluorooctane sulfonic acid co-treated with Inulin] results in decreased expression of FGFR1 mRNA (PMID 36331819)
- [perfluorooctane sulfonic acid co-treated with Inulin] results in decreased expression of FGFR2 mRNA (PMID 36331819)
- [perfluorooctane sulfonic acid co-treated with Pectins] results in decreased expression of FGFR2 mRNA (PMID 36331819)
- [perfluorooctane sulfonic acid co-treated with Inulin] results in decreased expression of FGFR3 mRNA (PMID 36331819)
- [perfluorooctane sulfonic acid co-treated with Cellulose] results in decreased expression of FGFR4 mRNA (PMID 36331819)
- [perfluorooctane sulfonic acid co-treated with Inulin] results in decreased expression of FGFR4 mRNA (PMID 36331819)
- [perfluorooctane sulfonic acid co-treated with Pectins] results in decreased expression of FGFR4 mRNA (PMID 36331819)
- [perfluorooctane sulfonic acid co-treated with Inulin] results in increased expression of FGFRL1 mRNA (PMID 36331819)
- [perfluorooctane sulfonic acid co-treated with Pectins] results in increased expression of FGFRL1 mRNA (PMID 36331819)
- [perfluorooctane sulfonic acid co-treated with Cellulose] results in decreased expression of FGG mRNA (PMID 36331819)
- [perfluorooctane sulfonic acid co-treated with Inulin] results in decreased expression of FGG mRNA (PMID 36331819)
- [perfluorooctane sulfonic acid co-treated with Pectins] results in decreased expression of FGG mRNA (PMID 36331819)
- [perfluorooctane sulfonic acid co-treated with Cellulose] results in decreased expression of FGL1 mRNA (PMID 36331819)
- [perfluorooctane sulfonic acid co-treated with Inulin] results in decreased expression of FGL1 mRNA (PMID 36331819)
- [perfluorooctane sulfonic acid co-treated with Pectins] results in decreased expression of FGL1 mRNA (PMID 36331819)
- [perfluorooctane sulfonic acid co-treated with Cellulose] results in increased expression of FGL2 mRNA (PMID 36331819)
- [perfluorooctane sulfonic acid co-treated with Cellulose] results in decreased expression of FH1 mRNA (PMID 36331819)
- [perfluorooctane sulfonic acid co-treated with Inulin] results in decreased expression of FH1 mRNA (PMID 36331819)
- [perfluorooctane sulfonic acid co-treated with Pectins] results in increased expression of FHAD1 mRNA (PMID 36331819)
- [perfluorooctane sulfonic acid co-treated with Cellulose] results in increased expression of FHDC1 mRNA (PMID 36331819)
- [perfluorooctane sulfonic acid co-treated with Cellulose] results in decreased expression of FHIP2A mRNA (PMID 36331819)
- [perfluorooctane sulfonic acid co-treated with Inulin] results in decreased expression of FHIP2A mRNA (PMID 36331819)
- [perfluorooctane sulfonic acid co-treated with Cellulose] results in increased expression of FHIT mRNA (PMID 36331819)
- [perfluorooctane sulfonic acid co-treated with Inulin] results in increased expression of FHIT mRNA (PMID 36331819)
- [perfluorooctane sulfonic acid co-treated with Pectins] results in increased expression of FHIT mRNA (PMID 36331819)
- [perfluorooctane sulfonic acid co-treated with Cellulose] results in increased expression of FHL2 mRNA (PMID 36331819)
- [perfluorooctane sulfonic acid co-treated with Inulin] results in decreased expression of FHL2 mRNA (PMID 36331819)
- [perfluorooctane sulfonic acid co-treated with Pectins] results in decreased expression of FHOD1 mRNA (PMID 36331819)
- [perfluorooctane sulfonic acid co-treated with Pectins] results in increased expression of FIGNL1 mRNA (PMID 36331819)
- [perfluorooctane sulfonic acid co-treated with Cellulose] results in decreased expression of FIGNL2 mRNA (PMID 36331819)
- [perfluorooctane sulfonic acid co-treated with Inulin] results in decreased expression of FIGNL2 mRNA (PMID 36331819)
- [perfluorooctane sulfonic acid co-treated with Cellulose] results in increased expression of FILIP1L mRNA (PMID 36331819)
- [perfluorooctane sulfonic acid co-treated with Pectins] results in decreased expression of FIP1L1 mRNA (PMID 36331819)
- [perfluorooctane sulfonic acid co-treated with Cellulose] results in increased expression of FITM1 mRNA (PMID 36331819)
- [perfluorooctane sulfonic acid co-treated with Inulin] results in increased expression of FITM1 mRNA (PMID 36331819)
- [perfluorooctane sulfonic acid co-treated with Pectins] results in increased expression of FITM1 mRNA (PMID 36331819)
- [perfluorooctane sulfonic acid co-treated with Cellulose] results in decreased expression of FITM2 mRNA (PMID 36331819)
- [perfluorooctane sulfonic acid co-treated with Cellulose] results in increased expression of FKBP10 mRNA (PMID 36331819)
- [perfluorooctane sulfonic acid co-treated with Cellulose] results in increased expression of FKBP1A mRNA (PMID 36331819)
- [perfluorooctane sulfonic acid co-treated with Inulin] results in increased expression of FKBP1A mRNA (PMID 36331819)
- [perfluorooctane sulfonic acid co-treated with Pectins] results in increased expression of FKBP1A mRNA (PMID 36331819)
- [perfluorooctane sulfonic acid co-treated with Cellulose] results in decreased expression of FKTN mRNA (PMID 36331819)
- [perfluorooctane sulfonic acid co-treated with Inulin] results in decreased expression of FKTN mRNA (PMID 36331819)
- [perfluorooctane sulfonic acid co-treated with Cellulose] results in increased expression of FLACC1 mRNA (PMID 36331819)
- [perfluorooctane sulfonic acid co-treated with Inulin] results in increased expression of FLACC1 mRNA (PMID 36331819)
- [perfluorooctane sulfonic acid co-treated with Pectins] results in increased expression of FLACC1 mRNA (PMID 36331819)
- [perfluorooctane sulfonic acid co-treated with Inulin] results in decreased expression of FLNA mRNA (PMID 36331819)
- [perfluorooctane sulfonic acid co-treated with Inulin] results in decreased expression of FLNB mRNA (PMID 36331819)
- [perfluorooctane sulfonic acid co-treated with Cellulose] results in increased expression of FLOT1 mRNA (PMID 36331819)
- [perfluorooctane sulfonic acid co-treated with Inulin] results in increased expression of FLOT1 mRNA (PMID 36331819)
- [perfluorooctane sulfonic acid co-treated with Pectins] results in increased expression of FLOT1 mRNA (PMID 36331819)
- [perfluorooctane sulfonic acid co-treated with Cellulose] results in decreased expression of FLOT2 mRNA (PMID 36331819)
- [perfluorooctane sulfonic acid co-treated with Pectins] results in decreased expression of FLOT2 mRNA (PMID 36331819)
- [perfluorooctane sulfonic acid co-treated with Cellulose] results in increased expression of FLVCR2 mRNA (PMID 36331819)
- [perfluorooctane sulfonic acid co-treated with Inulin] results in increased expression of FLVCR2 mRNA (PMID 36331819)
- [perfluorooctane sulfonic acid co-treated with Pectins] results in increased expression of FLVCR2 mRNA (PMID 36331819)
- [perfluorooctane sulfonic acid co-treated with Inulin] results in increased expression of FMN2 mRNA (PMID 36331819)
- [perfluorooctane sulfonic acid co-treated with Pectins] results in increased expression of FMN2 mRNA (PMID 36331819)
- [perfluorooctane sulfonic acid co-treated with Cellulose] results in increased expression of FMNL2 mRNA (PMID 36331819)
- [perfluorooctane sulfonic acid co-treated with Cellulose] results in increased expression of FMNL3 mRNA (PMID 36331819)
- [perfluorooctane sulfonic acid co-treated with Inulin] results in decreased expression of FMO3 mRNA (PMID 36331819)
- [perfluorooctane sulfonic acid co-treated with Cellulose] results in increased expression of FMO5 mRNA (PMID 36331819)
- [perfluorooctane sulfonic acid co-treated with Inulin] results in increased expression of FMO5 mRNA (PMID 36331819)
- [perfluorooctane sulfonic acid co-treated with Pectins] results in increased expression of FMO5 mRNA (PMID 36331819)
- [perfluorooctane sulfonic acid co-treated with Inulin] results in decreased expression of FMOD mRNA (PMID 36331819)
- [perfluorooctane sulfonic acid co-treated with Cellulose] results in decreased expression of FN1 mRNA (PMID 36331819)
- [perfluorooctane sulfonic acid co-treated with Inulin] results in decreased expression of FN1 mRNA (PMID 36331819)
- [perfluorooctane sulfonic acid co-treated with Pectins] results in decreased expression of FN1 mRNA (PMID 36331819)
- [perfluorooctane sulfonic acid co-treated with Inulin] results in decreased expression of FNDC10 mRNA (PMID 36331819)
- [perfluorooctane sulfonic acid co-treated with Cellulose] results in decreased expression of FNDC4 mRNA (PMID 36331819)
- [perfluorooctane sulfonic acid co-treated with Pectins] results in decreased expression of FNDC4 mRNA (PMID 36331819)
- [perfluorooctane sulfonic acid co-treated with Cellulose] results in increased expression of FNIP2 mRNA (PMID 36331819)
- [perfluorooctane sulfonic acid co-treated with Cellulose] results in decreased expression of FNTA mRNA (PMID 36331819)
- [perfluorooctane sulfonic acid co-treated with Pectins] results in decreased expression of FNTA mRNA (PMID 36331819)
- [perfluorooctane sulfonic acid co-treated with Pectins] results in increased expression of FOPNL mRNA (PMID 36331819)
- [perfluorooctane sulfonic acid co-treated with Cellulose] results in increased expression of FOSL1 mRNA (PMID 36331819)
- [perfluorooctane sulfonic acid co-treated with Cellulose] results in decreased expression of FOXA2 mRNA (PMID 36331819)
- [perfluorooctane sulfonic acid co-treated with Cellulose] results in decreased expression of FOXA3 mRNA (PMID 36331819)
- [perfluorooctane sulfonic acid co-treated with Inulin] results in decreased expression of FOXA3 mRNA (PMID 36331819)
- [perfluorooctane sulfonic acid co-treated with Pectins] results in decreased expression of FOXA3 mRNA (PMID 36331819)
- [perfluorooctane sulfonic acid co-treated with Inulin] results in decreased expression of FOXF1 mRNA (PMID 36331819)
- [perfluorooctane sulfonic acid co-treated with Inulin] results in decreased expression of FOXJ1 mRNA (PMID 36331819)
- [perfluorooctane sulfonic acid co-treated with Pectins] results in decreased expression of FOXJ1 mRNA (PMID 36331819)
- [perfluorooctane sulfonic acid co-treated with Cellulose] results in decreased expression of FOXO1 mRNA (PMID 36331819)
- [perfluorooctane sulfonic acid co-treated with Pectins] results in decreased expression of FOXO1 mRNA (PMID 36331819)
- [perfluorooctane sulfonic acid co-treated with Cellulose] results in decreased expression of FOXO4 mRNA (PMID 36331819)
- [perfluorooctane sulfonic acid co-treated with Pectins] results in decreased expression of FOXO4 mRNA (PMID 36331819)
- [perfluorooctane sulfonic acid co-treated with Inulin] results in decreased expression of FOXP4 mRNA (PMID 36331819)
- [perfluorooctane sulfonic acid co-treated with Pectins] results in decreased expression of FOXP4 mRNA (PMID 36331819)
- [perfluorooctane sulfonic acid co-treated with Cellulose] results in decreased expression of FOXQ1 mRNA (PMID 36331819)
- [perfluorooctane sulfonic acid co-treated with Inulin] results in decreased expression of FOXQ1 mRNA (PMID 36331819)
- [perfluorooctane sulfonic acid co-treated with Cellulose] results in decreased expression of FPGS mRNA (PMID 36331819)
- [perfluorooctane sulfonic acid co-treated with Cellulose] results in increased expression of FPR2 mRNA (PMID 36331819)
- [Dietary Fats co-treated with perfluorooctane sulfonic acid] results in decreased expression of FPR-RS3 mRNA (PMID 33483757)
- [perfluorooctane sulfonic acid co-treated with Cellulose] results in decreased expression of FRAT1 mRNA (PMID 36331819)
- [perfluorooctane sulfonic acid co-treated with Cellulose] results in decreased expression of FRAT2 mRNA (PMID 36331819)
- [perfluorooctane sulfonic acid co-treated with Pectins] results in decreased expression of FRAT2 mRNA (PMID 36331819)
- [perfluorooctane sulfonic acid co-treated with Inulin] results in decreased expression of FREM1 mRNA (PMID 36331819)
- [perfluorooctane sulfonic acid co-treated with Inulin] results in decreased expression of FRMD4B mRNA (PMID 36331819)
- [perfluorooctane sulfonic acid co-treated with Pectins] results in decreased expression of FRMD4B mRNA (PMID 36331819)
- [perfluorooctane sulfonic acid co-treated with Inulin] results in decreased expression of FRMD6 mRNA (PMID 36331819)
- [perfluorooctane sulfonic acid co-treated with Inulin] results in decreased expression of FRMD8 mRNA (PMID 36331819)
- [perfluorooctane sulfonic acid co-treated with Cellulose] results in decreased expression of FRS2 mRNA (PMID 36331819)
- [perfluorooctane sulfonic acid co-treated with Pectins] results in decreased expression of FRYL mRNA (PMID 36331819)
- [perfluorooctane sulfonic acid co-treated with Cellulose] results in increased expression of FSCN1 mRNA (PMID 36331819)
- [perfluorooctane sulfonic acid co-treated with Inulin] results in decreased expression of FSCN1 mRNA (PMID 36331819)
- Estrogens inhibits the reaction [perfluorooctane sulfonic acid results in decreased expression of FSHB protein] (PMID 26358002)
- [perfluorooctane sulfonic acid co-treated with Inulin] results in decreased expression of FST mRNA (PMID 36331819)
- [perfluorooctane sulfonic acid co-treated with Cellulose] results in increased expression of FSTL1 mRNA (PMID 36331819)
- [perfluorooctane sulfonic acid co-treated with Inulin] results in decreased expression of FSTL1 mRNA (PMID 36331819)
- [perfluorooctane sulfonic acid co-treated with Cellulose] results in increased expression of FTH1 mRNA (PMID 36331819)
- [perfluorooctane sulfonic acid co-treated with Inulin] results in increased expression of FTH1 mRNA (PMID 36331819)
- [perfluorooctane sulfonic acid co-treated with Pectins] results in increased expression of FTH1 mRNA (PMID 36331819)
- [Dietary Fats co-treated with perfluorooctane sulfonic acid] results in decreased expression of FTHL17E mRNA (PMID 33483757)
- [perfluorooctane sulfonic acid co-treated with Cellulose] results in increased expression of FTL1 mRNA (PMID 36331819)
- [perfluorooctane sulfonic acid co-treated with Inulin] results in increased expression of FTL1 mRNA (PMID 36331819)
- [perfluorooctane sulfonic acid co-treated with Pectins] results in increased expression of FTL1 mRNA (PMID 36331819)
- [perfluorooctane sulfonic acid co-treated with Cellulose] results in increased expression of FTL1-PS1 mRNA (PMID 36331819)
- [perfluorooctane sulfonic acid co-treated with Pectins] results in increased expression of FTL1-PS1 mRNA (PMID 36331819)
- [perfluorooctane sulfonic acid co-treated with Cellulose] results in decreased expression of FUCA1 mRNA (PMID 36331819)
- [perfluorooctane sulfonic acid co-treated with Cellulose] results in increased expression of FUNDC2 mRNA (PMID 36331819)
- [perfluorooctane sulfonic acid co-treated with Pectins] results in increased expression of FUNDC2 mRNA (PMID 36331819)
- [perfluorooctane sulfonic acid co-treated with Inulin] results in decreased expression of FUOM mRNA (PMID 36331819)
- [perfluorooctane sulfonic acid co-treated with Cellulose] results in increased expression of FUT8 mRNA (PMID 36331819)
- [perfluorooctane sulfonic acid co-treated with Cellulose] results in decreased expression of FUZ mRNA (PMID 36331819)
- [perfluorooctane sulfonic acid co-treated with Pectins] results in decreased expression of FXR2 mRNA (PMID 36331819)
- [perfluorooctane sulfonic acid co-treated with Cellulose] results in increased expression of FYB2 mRNA (PMID 36331819)
- [perfluorooctane sulfonic acid co-treated with Inulin] results in increased expression of FYB2 mRNA (PMID 36331819)
- [perfluorooctane sulfonic acid co-treated with Pectins] results in increased expression of FYB2 mRNA (PMID 36331819)
- [perfluorooctane sulfonic acid co-treated with Inulin] results in decreased expression of FYN mRNA (PMID 36331819)
- [perfluorooctane sulfonic acid co-treated with Pectins] results in increased expression of FZD4 mRNA (PMID 36331819)
- [perfluorooctane sulfonic acid co-treated with Cellulose] results in decreased expression of FZD5 mRNA (PMID 36331819)
- [perfluorooctane sulfonic acid co-treated with Cellulose] results in decreased expression of FZD7 mRNA (PMID 36331819)
- [perfluorooctane sulfonic acid co-treated with Cellulose] results in decreased expression of FZD8 mRNA (PMID 36331819)
- [perfluorooctane sulfonic acid co-treated with Cellulose] results in decreased expression of G0S2 mRNA (PMID 36331819)
- [perfluorooctane sulfonic acid co-treated with Cellulose] results in decreased expression of G2E3 mRNA (PMID 36331819)
- [perfluorooctane sulfonic acid co-treated with Inulin] results in decreased expression of G2E3 mRNA (PMID 36331819)
- [perfluorooctane sulfonic acid co-treated with Cellulose] results in decreased expression of G6PC1 mRNA (PMID 36331819)
- [perfluorooctane sulfonic acid co-treated with Inulin] results in decreased expression of G6PC1 mRNA (PMID 36331819)
- [perfluorooctane sulfonic acid co-treated with Pectins] results in decreased expression of G6PC1 mRNA (PMID 36331819)
- [perfluorooctane sulfonic acid co-treated with Cellulose] results in increased expression of G6PC3 mRNA (PMID 36331819)
- [perfluorooctane sulfonic acid co-treated with Inulin] results in decreased expression of GAB2 mRNA (PMID 36331819)
- [perfluorooctane sulfonic acid co-treated with Cellulose] results in increased expression of GABARAPL1 mRNA (PMID 36331819)
- [perfluorooctane sulfonic acid co-treated with Inulin] results in increased expression of GABARAPL1 mRNA (PMID 36331819)
- [perfluorooctane sulfonic acid co-treated with Cellulose] results in decreased expression of GABPB2 mRNA (PMID 36331819)
- [perfluorooctane sulfonic acid co-treated with Inulin] results in decreased expression of GABPB2 mRNA (PMID 36331819)
- [perfluorooctane sulfonic acid co-treated with Inulin] results in decreased expression of GABRA3 mRNA (PMID 36331819)
- [perfluorooctane sulfonic acid co-treated with Cellulose] results in decreased expression of GABRB3 mRNA (PMID 36331819)
- [perfluorooctane sulfonic acid co-treated with Inulin] results in decreased expression of GABRP mRNA (PMID 36331819)
- [perfluorooctane sulfonic acid co-treated with Cellulose] results in increased expression of GADD45A mRNA (PMID 36331819)
- [perfluorooctane sulfonic acid co-treated with Pectins] results in increased expression of GADD45A mRNA (PMID 36331819)
- [perfluorooctane sulfonic acid co-treated with Cellulose] results in increased expression of GADD45B mRNA (PMID 36331819)
- [perfluorooctane sulfonic acid co-treated with Inulin] results in increased expression of GADD45B mRNA (PMID 36331819)
- [perfluorooctane sulfonic acid co-treated with Pectins] results in increased expression of GADD45B mRNA (PMID 36331819)
- [perfluorooctane sulfonic acid co-treated with Cellulose] results in decreased expression of GADD45G mRNA (PMID 36331819)
- [perfluorooctane sulfonic acid co-treated with Inulin] results in decreased expression of GADD45G mRNA (PMID 36331819)
- [perfluorooctane sulfonic acid co-treated with Pectins] results in decreased expression of GADD45G mRNA (PMID 36331819)
- [perfluorooctane sulfonic acid co-treated with Inulin] results in increased expression of GADD45GIP1 mRNA (PMID 36331819)
- [perfluorooctane sulfonic acid co-treated with Pectins] results in increased expression of GADD45GIP1 mRNA (PMID 36331819)
- [perfluorooctane sulfonic acid co-treated with Pectins] results in decreased expression of GAK mRNA (PMID 36331819)
- [perfluorooctane sulfonic acid co-treated with Cellulose] results in increased expression of GAL3ST1 mRNA (PMID 36331819)
- [perfluorooctane sulfonic acid co-treated with Inulin] results in increased expression of GAL3ST1 mRNA (PMID 36331819)
- [perfluorooctane sulfonic acid co-treated with Pectins] results in increased expression of GAL3ST1 mRNA (PMID 36331819)
- [perfluorooctane sulfonic acid co-treated with Inulin] results in increased expression of GALC mRNA (PMID 36331819)
- [perfluorooctane sulfonic acid co-treated with Inulin] results in decreased expression of GALE mRNA (PMID 36331819)
- [perfluorooctane sulfonic acid co-treated with Cellulose] results in increased expression of GALK1 mRNA (PMID 36331819)
- [perfluorooctane sulfonic acid co-treated with Inulin] results in increased expression of GALK1 mRNA (PMID 36331819)
- [perfluorooctane sulfonic acid co-treated with Pectins] results in increased expression of GALK1 mRNA (PMID 36331819)
- [perfluorooctane sulfonic acid co-treated with Cellulose] results in increased expression of GALNS mRNA (PMID 36331819)
- [perfluorooctane sulfonic acid co-treated with Pectins] results in increased expression of GALNS mRNA (PMID 36331819)
- [perfluorooctane sulfonic acid co-treated with Pectins] results in increased expression of GALNT11 mRNA (PMID 36331819)
- [perfluorooctane sulfonic acid co-treated with Cellulose] results in increased expression of GALNT15 mRNA (PMID 36331819)
- [perfluorooctane sulfonic acid co-treated with Cellulose] results in decreased expression of GALNT2 mRNA (PMID 36331819)
- [perfluorooctane sulfonic acid co-treated with Cellulose] results in decreased expression of GALNT4 mRNA (PMID 36331819)
- [perfluorooctane sulfonic acid co-treated with Cellulose] results in decreased expression of GANAB mRNA (PMID 36331819)
- [perfluorooctane sulfonic acid co-treated with Pectins] results in decreased expression of GANAB mRNA (PMID 36331819)
- [perfluorooctane sulfonic acid co-treated with Cellulose] results in increased expression of GAPDH mRNA (PMID 36331819)
- [perfluorooctane sulfonic acid co-treated with Cellulose] results in decreased expression of GAPDHS mRNA (PMID 36331819)
- [perfluorooctane sulfonic acid co-treated with Cellulose] results in decreased expression of GAPVD1 mRNA (PMID 36331819)
- [perfluorooctane sulfonic acid co-treated with Cellulose] results in decreased expression of GAREM1 mRNA (PMID 36331819)
- [perfluorooctane sulfonic acid co-treated with Inulin] results in decreased expression of GARNL3 mRNA (PMID 36331819)
- [perfluorooctane sulfonic acid co-treated with Pectins] results in increased expression of GARNL3 mRNA (PMID 36331819)
- [perfluorooctane sulfonic acid co-treated with Cellulose] results in increased expression of GARS1 mRNA (PMID 36331819)
- [perfluorooctane sulfonic acid co-treated with Cellulose] results in increased expression of GAS2L3 mRNA (PMID 36331819)
- [perfluorooctane sulfonic acid co-treated with Cellulose] results in increased expression of GAS5 mRNA (PMID 36331819)
- [perfluorooctane sulfonic acid co-treated with Inulin] results in decreased expression of GAS6 mRNA (PMID 36331819)
- [perfluorooctane sulfonic acid co-treated with Cellulose] results in increased expression of GAS7 mRNA (PMID 36331819)
- [perfluorooctane sulfonic acid co-treated with Inulin] results in increased expression of GAS7 mRNA (PMID 36331819)
- [perfluorooctane sulfonic acid co-treated with Cellulose] results in decreased expression of GATAD1 mRNA (PMID 36331819)
